AT1G35350
Organism: Arabidopsis thaliana

Ligands in cell-cell communication lists:
- BG5 (Probable glucan endo-1,3-beta-glucosidase BG5): listed by PlantPhoneDB; from interactome2.0
- CHIA: listed by PlantPhoneDB; from interactome2.0